MNXR140584: reaction in the MetaNetX namespace

Reaction: diphosphate (MNXM11) + predesmethylbassianin A (MNXM1368244) + 2 H(+) (MNXM1) + AMP (MNXM728294) + a soluble [acyl-carrier protein] (MNXM740695) = a 10-methyl-3-oxo-4,6,8-dodecatrienoyl-[acp] (MNXM147684) + ATP (MNXM3) + L-tyrosine (MNXM76)
Mass and charge balanced.
Compounds:
- diphosphate (MNXM11; chebi:33019), HO7P2, charge -3, SMILES [H]OP(=O)([O-])OP(=O)([O-])[O-]
- predesmethylbassianin A (MNXM1368244; metacycM:CPD-17131), C22H24NO4, charge -1, SMILES CCC(C)/C=C/C=C/C=C/C(=O)C1=C([O-])C(CC2=CC=C(O)C=C2)NC1=O
- H(+) (MNXM1; mnx:PROTON), H, charge 1, SMILES [H+]
- AMP (MNXM728294; chebi:456215), C10H12N5O7P, charge -2, SMILES NC1=NC=NC2=C1N=CN2[C@@H]1O[C@H](COP(=O)([O-])[O-])[C@@H](O)[C@H]1O
- a soluble [acyl-carrier protein] (MNXM740695; metacycM:ACP), C14H25N3O8PS*2, charge -1, SMILES [*]N[C@@H](COP(=O)([O-])OCC(C)(C)[C@@H](O)C(=O)NCCC(=O)NCCS)C([*])=O
- a 10-methyl-3-oxo-4,6,8-dodecatrienoyl-[acp] (MNXM147684; metacycM:CPD-17135), C27H41N3O10PS*2, charge -1, SMILES [*]N[C@@H](COP(=O)([O-])OCC(C)(C)[C@@H](O)C(=O)NCCC(=O)NCCSC(=O)CC(=O)/C=C/C=C/C=C/C(C)CC)C([*])=O
- ATP (MNXM3; chebi:30616), C10H12N5O13P3, charge -4, SMILES NC1=NC=NC2=C1N=CN2[C@@H]1O[C@H](COP(=O)([O-])OP(=O)([O-])OP(=O)([O-])[O-])[C@@H](O)[C@H]1O
- L-tyrosine (MNXM76; chebi:58315), C9H11NO3, charge 0, SMILES [NH3+][C@@H](CC1=CC=C(O)C=C1)C(=O)[O-]
EC numbers: 6.3.2

The same reaction in each source database:
- MetaCyc RXN-15895: a 10-methyl-3-oxo-4,6,8-dodecatrienoyl-[acp] + ATP + L-tyrosine => predesmethylbassianin A + AMP + diphosphate + a soluble [acyl-carrier protein] + 2 H+
